Possible Homo sapiens genes, matched automatically to the figure's text: APP, IL16, BAD

Caption: Fibrillar Aβ activates the classical (and alternative) pathway of complement, resulting in C3b/iC3b deposition on plaques, glial recruitment and generation of neurotoxic molecules, and potential lysis by the Membrane attack complex (MAC/C5b-9) of complement. The red and green arrows signify pathways that are probably detrimental and protective respectively. The yellow arrows represent events that are suggested to occur in response to complement activation in vivo but have yet to be definitively proven. The black dotted lines indicate potential targets for intervention/inhibition of detrimental pathways. Modified from ().
Paper: Complement C3 and C4 expression in C1q sufficient and deficient mouse models of Alzheimer’s Disease. Jun Zhou, et al. J Neurochem. ;106(5):2080-2092. PMC2574638, Figure 8
Pathway figure: Complement C3 and C4 expression in C1q sufficient and deficient mouse models of Alzheimer’s Disease
